trehalose 6-phosphate synthase

Organism: Saccharomyces cerevisiae S288C

Reactions catalysed:
Uridine diphosphate glucose + Glucose 6-phosphate => Uridine 5'-diphosphate + Trehalose 6-phosphate
Trehalose 6-phosphate + Water <=> Trehalose + Phosphate

Subunits:
alpha,alpha-trehalose-phosphate synthase (UDP-forming) TPS1  (TPS1, BYP1, CIF1, FDP1, GGS1, GLC6, TSS1, UniProt Q00764), EC 2.4.1.15. Synthase catalytic subunit of the trehalose synthase complex that catalyzes the production of trehalose from glucose-6-phosphate and UDP-glucose in a two step process. Can function independently of the complex.
trehalose-phosphatase TPS2 (TPS2, HOG2, PFK3, UniProt P31688), EC 3.1.3.12. Phosphatase catalytic subunit of the trehalose synthase complex that catalyzes the production of trehalose from glucose-6-phosphate and UDP-glucose in a two step process.
	 trehalose 6-phosphate synthase/phosphatase  (TSL1, UniProt P38427). Regulatory subunit of the trehalose synthase complex that catalyzes the production of trehalose from glucose-6-phosphate and UDP-glucose in a two step process. May stabilize the trehalose synthase complex, and confer sensitivity to physiological concentrations of phosphate and to fructose 6-phosphate.
trehalose 6-phosphate synthase/phosphatase TPS3 (TPS3, UniProt P38426). Regulatory subunit of the trehalose synthase complex that catalyzes the production of trehalose from glucose-6-phosphate and UDP-glucose in a two step process. May stabilize the trehalose synthase complex.